D-lactate-2-sulfatase
EC 3.1.6.17
Class: Hydrolases > Acting on ester bonds > Sulfuric-ester hydrolases
Systematic name: (R)-2-O-sulfolactate 2-sulfohydrolase
Also called: (S)-2-O-sulfolactate 2-sulfohydrolase (incorrect stereochemistry)

## Reaction
- (R)-2-O-sulfolactate + H2O = (R)-lactate + sulfate

## Reactions in KEGG
- (R)-2-O-Sulfolactate + H2O <=> (R)-Lactate + Sulfate (R01448)

## Substrates
- (R)-2-O-sulfolactate; H2O

## Products
- (R)-lactate; sulfate

## Comment
- Highly specific.

## History
- EC 3.1.6.17 created 1989

## References
- Crescenzi AM et al. Purification and some properties of the D-lactate-2-sulphatase of Pseudomonas syringae GG. Biochem J 223:487-94 (1984) PMID:6497859
